MNXR148421: (5-glutamyl)-peptide:amino-acid 5-glutamyltransferase

Reaction: leukotriene C4 (MNXM1371560) + Amino acid (MNXM735845) = leukotriene D4 (MNXM162546) + 5-L-glutamyl amino acid (MNXM2091)
Not balanced or not checked.
Compounds:
- leukotriene C4 (MNXM1371560; chebi:57973), C30H45N3O9S, charge -2, SMILES CCCCC/C=C\C/C=C\C=C\C=C\[C@@H](SC[C@H](NC(=O)CC[C@H]([NH3+])C(=O)[O-])C(=O)NCC(=O)[O-])[C@@H](O)CCCC(=O)[O-]
- Amino acid (MNXM735845; keggC:C00045), C2H4NO2*, charge 0, SMILES [*]C(N)C(=O)O
- leukotriene D4 (MNXM162546; chebi:63166), C25H39N2O6S, charge -1, SMILES CCCCC/C=C\C/C=C\C=C\C=C\[C@@H](SC[C@H]([NH3+])C(=O)NCC(=O)[O-])[C@@H](O)CCCC(=O)[O-]
- 5-L-glutamyl amino acid (MNXM2091; chebi:77644), C7H10N2O5*, charge -1, SMILES [*]C(NC(=O)CC[C@H]([NH3+])C(=O)[O-])C(=O)[O-]
EC numbers: 2.3.2.2 (gamma-glutamyltransferase)

The same reaction in each source database:
- KEGG R03867 ((5-glutamyl)-peptide:amino-acid 5-glutamyltransferase): Leukotriene C4 + Amino acid <=> Leukotriene D4 + 5-L-Glutamyl amino acid
